ModelSEED model template for Gram-negative bacteria, version 7. Each reaction is followed by the functional roles that bring it into a model.

DMAPP + p-hydroxyphenylpyruvate => PPi + H+ + 3-Dimethylallyl-4-hydroxyphenylpyruvate (rxn04578; conditional)
O2 + 3-Dimethylallyl-4-hydroxyphenylpyruvate => CO2 + 3-Dimethylallyl-4-hydroxymandelic acid (rxn04579; gapfilling)
O2 + 3-Dimethylallyl-4-hydroxymandelic acid => H2O + CO2 + 3-Dimethylallyl-4-hydroxybenzoate (rxn04580; gapfilling)
Novobiocic acid + dTDP-5-dimethyl-L-lyxose <=> dTDP + Desmethyldescarbamoylnovobiocin (rxn04586; conditional)
S-Adenosyl-L-methionine + Desmethyldescarbamoylnovobiocin <=> S-Adenosyl-homocysteine + H+ + Descarbamoylnovobiocin (rxn04587; conditional)
Carbamoylphosphate + Descarbamoylnovobiocin => Phosphate + Novobiocin (rxn04588; conditional)
Chlorobiocic acid + dTDP-5-dimethyl-L-lyxose <=> dTDP + Novclobiocin 105 (rxn04589; gapfilling)
S-Adenosyl-L-methionine + Novclobiocin 105 <=> S-Adenosyl-homocysteine + H+ + Novclobiocin 104 (rxn04590; gapfilling)
ATP + 3-Amino-4,7-dihydroxy-8-methylcoumarin + 3-Methylpyrrole-2,4-dicarboxylic acid => PPi + AMP + H+ + Coumeroic acid (rxn04592; gapfilling)
ATP + 3-Amino-4,7-dihydroxy-8-methylcoumarin + Coumeroic acid => PPi + AMP + H+ + Coumermic acid (rxn04593; gapfilling)
2 S-Adenosyl-L-methionine + Coumermic acid + 2 dTDP-5-dimethyl-L-lyxose <=> 2 S-Adenosyl-homocysteine + 2 H+ + 2 dTDP + Coumermycin D (rxn04584; gapfilling)

The pathway above is Novobiocin biosynthesis.